Characterised fungal biosynthetic genes: rugulosin A (FunBGCs)

Organism: Talaromyces sp. YE3016

Genes, in cluster order
- rugF (QZS37286.1; 149 aa, +): decarboxylase RugH

References: PMID 34432466